Organism: Homo sapiens
Source: CollecTRI2
Regulator class: candidate transcription cofactor
Content: signed links from curated resources and from text mining of abstracts (ExTRI2); counts in brackets are statements of an increase or a decrease

Activated targets (2):
- CCNB1 (cyclin B1): ExTRI2; PMID 32147549
- RPTOR (regulatory associated protein of MTOR complex 1): ExTRI2; PMID 36906617

Repressed targets (2):
- CCND1 (cyclin D1): ExTRI2; PMID 22711989
- CCNA2 (cyclin A2): ExTRI2 (1 up, 1 down); PMID 22711989, 32147549

Targets with no sign in the literature, given a positive sign by the database's default rules (2):
- DEPDC1 (DEP domain containing 1): ExTRI2; PMID 31162714
- LGALS8 (galectin 8): ExTRI2; PMID 34439592

Regulator: TAF7 (TATA-box binding protein associated factor 7)
